FGB: pathway-derived functional interactions
Reactome functional interaction network. Organism: Homo sapiens.

- FGB acts on [activation, catalysis, inhibition, shared input] F2.
- FGB acts on [activation] CHUK, F13B, IKBKB, IKBKG, SNAP23.
- FGB acts on and is acted on by [activation, catalysis] F13A1.
- FGB acts on and is inhibited (-) by [activation, inhibition] PROC, SERPINA5, SERPINC1, SERPIND1, SERPINE2.
- FGB is acted on by [catalysis, same complex, shared input] SRC.
- FGB is acted on by [catalysis] PLAT, PTPN1.
- FGB is acted on by [expression control] PPARA, YY1.
- FGB is functionally linked, without direction, to [same complex, shared input] APBB1IP, BCAR1, BTK, CRK, CSK, GRB2, IRAK1, IRAK2, IRAK4, ITGA2B, ITGA5, ITGAD, ITGAM, ITGAV, ITGAX, ITGB1, ITGB2, ITGB3, LY96, MYD88, PLAU, PLAUR, PTK2, RAP1A, RAP1B, SOS1, SYK, TIRAP, TLN1, TLR4, TRAF6.
- FGB is functionally linked, without direction, to [same complex] FGA, FGG, VCL.
- FGB is functionally linked, without direction, to [shared input] PLG.
- FGB is inhibited by (-) [inhibition] CPB2, IRAK3, SIGIRR, SOCS1.